RHEA:60788: gibberellin A24 + O2 + H(+) = gibberellin A9 + CO2 + H2O

Left side:
- gibberellin A24 [gibberellin A24(2−)]: CHEBI:143957; formula C20H24O5, charge -2; SMILES C=C1C[C@]23C[C@H]1CC[C@H]2[C@]1(C=O)CCC[C@@](C)(C(=O)[O-])[C@H]1[C@@H]3C(=O)[O-]
- O2 [dioxygen]: CHEBI:15379; formula O2, charge 0; SMILES O=O
- H(+) [hydron]: CHEBI:15378; formula H, charge 1; SMILES [H+]
Right side:
- gibberellin A9 [gibberellin A9(1−)]: CHEBI:73255; formula C19H23O4, charge -1; SMILES C=C1C[C@]23C[C@H]1CC[C@H]2[C@@]12CCC[C@@](C)(C(=O)O1)[C@H]2[C@@H]3C(=O)[O-]
- CO2 [carbon dioxide]: CHEBI:16526; formula CO2, charge 0; SMILES O=C=O
- H2O [water]: CHEBI:15377; formula H2O, charge 0; SMILES O
Reaction SMILES (left to right): [H][C@@]12CC[C@@H]3C[C@]1(CC3=C)[C@@H](C(=O)[O-])[C@@]1([H])[C@@]2(C=O)CCC[C@@]1(C)C(=O)[O-].O=O.[H+]>>[H][C@]12CC[C@]3([H])[C@](CC1=C)(C2)[C@@H](C(=O)[O-])[C@@]1([H])[C@@]32CCC[C@@]1(C)C(=O)O2.O=C=O.[H]O[H]
Status: approved, chemically balanced.
Comment: Published in: Toyomasu T., Kawaide H., Sekimoto H., von Numers C., Phillips A.L., Hedden P., Kamiya Y. Cloning and characterization of a cDNA encoding gibberellin 20-oxidase from rice (Oryza sativa) seedlings. Physiol. Plantarum 99:111-118(1997). DOI:doi.org/10.1111/j.1399-3054.1997.tb03438.x RHEA:60788 part of RHEA:14585 RHEA:60788 part of RHEA:60772

Literature: PMID:27842068, PMID:29517843, PMID:29875256, PMID:7630935
